Organism: Homo sapiens

Regulation collected from pathway and interaction resources:
MYC (Myc proto-oncogene protein) induces transcription of [this gene product] [DoRothEA-A, ENCODE-proximal, HTRI, HTRIdb, RegNetwork, TRED, DoRothEA confidence A; PMID 12695333]
hsa-miR-15a-5p targets the mRNA of [this gene product] [miRecords; PMID 18362358]
hsa-miR-16 targets the mRNA of [this gene product] [miRecords; PMID 18362358]

Intercellular roles and location: intracellular

Target: RIDA
Identifier: P52758
Protein name: 2-iminobutanoate/2-iminopropanoate deaminase